EC 3.1.1.13: sterol esterase (BRENDA) (part 8 of 10)

Post-translational modification:
- glycoprotein; Sus scrofa, Mus musculus, Homo sapiens [Walters 2001, Qu 2009, Sekiya 2011, Igarashi 2010b]
- glycoprotein (2 carbohydrate chains to Asn314 and Asn351, N-linked to N-acetyl-D-glucosamine moieties); Limtongozyma cylindracea [Pletnev 2003]
- glycoprotein (enzyme contains 8% N-linked carbohydrate); Ophiostoma piceae [Calero-Rueda 2002]
- glycoprotein (sequence contains 1 potential N-glycosylation site and a signal anchor); Saccharomyces cerevisiae [Koeffel 2005]
- glycoprotein (sequence contains 3 potential N-glycosylation sites); Saccharomyces cerevisiae [Koeffel 2005]
- phosphoprotein (different activity against p-nitrophenyl and cholesteryl substrates is influenced by phosphorylation state of S506); Rattus norvegicus [Milad-Kodsi 2005]
- side-chain modification (glycoprotein); Oryctolagus cuniculus, Homo sapiens [Imanaka 1984, Sando 1985]
- side-chain modification (glycoprotein, contains fucose, galactose and sialic acid); Homo sapiens [Tanaka 1999]
- side-chain modification (glycoprotein, contains only fucose residues); Bos taurus [Tanaka 1999]
- side-chain modification (glycoprotein, glucosamine, no galactosamine, neutral sugars); Sus scrofa [Labow 1983]
- side-chain modification (phosphoprotein); Bos taurus [Cook 1983a, Cook 1983b]

Variants:
- YLL012/YEH1, YLR020/YEH2, and TGL1 triple mutant is completely blocked in steryl ester hydrolysis. Overexpression of any of the three lipases is sufficient for steryl ester mobilization in vivo; Saccharomyces cerevisiae [Koeffel 2005]
- deletion of enzyme gene results in complete loss of plasma membrane steryl ester hydrolase activity, and an elevated level of zymosterol, overexpression results in significant elevation of activity; Saccharomyces cerevisiae [Mullner 2005]
- doxycycline-induced enzyme expression in macrophages significantly ameliorates aberrant gene expression, inflamatory cell influx, and pathogenesis in multiple organs of transgenic enzyme-deficient mice; Homo sapiens [Yan 2006]
- genetic LAL mutations lead to Wolman disease and cholesteryl ester storage disease, plant-expressed recombinant human LAL can be used for enzyme therapy of human Wolman disease/cholesteryl ester storage disease; Homo sapiens [Du 2008]
- immobilization of the enzyme by desolvation with ethanol and subsequent cross-linking with glutaraldehyde, preparation of glutaraldehyde cross-linked and functionalized cholesterol esterase nanoparticles (ChENPs), co-immobilization of cholesterol oxidase, method optimization and evaluation, overview; Sus scrofa [Aggarwal 2016]
- inactivation of the hormone-sensitive lipase HSL by homologous recombination leads to 98% reduction of cholesteryl esterase activity; Rattus norvegicus [Kraemer 2002]
- macrophage-specific expression of enzyme in LDL receptor null mice leads to a significant reduction in the lesion ara and cholesterol content of high-fat, high-cholesterol diet-induced atherosclerotic lesions. Lesions do not show increase in free cholesterol, are less necrotic, and contain significantly higher numbers of viable macrophage foam cells. Higher enzyme-mediated free cholesterol efflux results in enhanced flux of free cholesterol from macrophages to gall bladder bile and feces in vivo; Homo sapiens [Zhao 2007b]
- mutation S506D plus insertion of D in position 507, no activity with cholesterol oleate, reduced activity with p-nitrophenyl substrates; Rattus norvegicus [Milad-Kodsi 2005]
- stable overexpression in human cell line THP1. Cells show increased enzyme mRNA expression and increased catalytic activity. Efflux of free or unesterified cholesterol by acetylated low density lipoprotein-loaded overexpressing cells is significantly higher than that in wild-type cells. Overexpressing cells accumulate significantly lower amount of esterified cholesterol; Homo sapiens [Zhao 2007a]
- G505D/S506D (18fold increase in activity against cholesterol oleate, decrease in activity against p-nitrophenyl octanoate); Rattus norvegicus [Milad-Kodsi 2005]
- G505N/S506N/K496Q/R503Q (no activity with cholesterol oleate, reduced activity with p-nitrophenyl substrates); Rattus norvegicus [Milad-Kodsi 2005]
- G505N/S506N/R503Q (no activity); Rattus norvegicus [Milad-Kodsi 2005]
- H435Q (cholesterol esterase activity abolished , lipoamidase activity uneffected); Rattus sp. [Hui 1993]
- K423A/K429I/R454A/R458A/K462I (in absence of bile salt, activity comparable to wild-type. Activation by taurocholate is about 50% of wild-type activation, activation occurs only at bile salt concentration in the range of their respective critical micellar concentration); Rattus norvegicus [Aubert-Jousset 2004]
- K496Q/R503Q (no activity with cholesterol oleate, or p-nitrophenyl octanoate, reduced activity with p-nitrophenyl acetate); Rattus norvegicus [Milad-Kodsi 2005]
- N270Q (enzyme activity level of the mutant is significantly reduced compared with wild type); Homo sapiens [Igarashi 2010b]
- N367Q (enzyme activity level of the mutant is significantly reduced compared with wild type); Homo sapiens [Igarashi 2010b]
- N389Q (the mutant shows incomplete glycosylation); Homo sapiens [Igarashi 2010b]
- S506D (50% decrease in activity against cholesterol oleate, increase in activity against p-nitrophenyl octanoate, nitrophenyl acetate); Rattus norvegicus [Milad-Kodsi 2005]
- S506K (no activity with cholesterol oleate, somehow reduced activity with p-nitrophenyl substrates); Rattus norvegicus [Milad-Kodsi 2005]
- S506N (no activity with cholesterol oleate, somehow reduced activity with p-nitrophenyl substrates); Rattus norvegicus [Milad-Kodsi 2005]
- Y427S (activity on soluble substrate similar to wild-type, activity on cholesteryl oleate solubilized in primary bile salt micelles is decreased); Rattus norvegicus [Aubert-Jousset 2004]
- Y453S (activity on soluble substrate similar to wild-type, activity on cholesteryl oleate solubilized in primary bile salt micelles is decreased); Rattus norvegicus [Aubert-Jousset 2004]

Subunits:
- dimer with four spatially separated interfacial contact areas and two symmetry-related pairs of openings to an internal intradimer cavity; Limtongozyma cylindracea [Pletnev 2003]
- x * 106000, SDS-PAGE; Mus musculus, Homo sapiens, Rattus norvegicus [Fresnedo 2001]
- x * 23600, SDS-PAGE; Streptomyces sp. [Xiang 2006]
- x * 37000, SDS-PAGE; Burkholderia cepacia [Takeda 2006]
- x * 40000, SDS-PAGE; Homo sapiens [Igarashi 2010b]
- x * 40000, human NCEH1 protein is recognized as duplets with molecular mass of 40000 and 45000 Da, SDS-PAGE; Homo sapiens [Igarashi 2010a]
- x * 45000, human NCEH1 protein is recognized as duplets with molecular mass of 40000 and 45000 Da, SDS-PAGE; Homo sapiens [Igarashi 2010a]
- x * 45700, calculated from amino acid sequence; Mus musculus [Sekiya 2011]
- x * 50000, SDS-PAGE; Mus musculus [Sakai 2014]
- x * 56500, SDS-PAGE; Ophiostoma piceae [Calero-Rueda 2002]
- x * 58000, SDS-PAGE; Pseudomonas aeruginosa [Sugihara 2002]
- x * 62000, SDS-PAGE; Saccharomyces cerevisiae [Mullner 2005]
- x * 62450, calculated; Saccharomyces cerevisiae [Koeffel 2005]
- x * 62980, calculated; Saccharomyces cerevisiae [Koeffel 2005]
- x * 66510, calculated; Saccharomyces cerevisiae [Koeffel 2005]
- x * 71800, SDS-PAGE; Bos taurus [Saito 2010]
- x * 80000, SDS-PAGE; Sus scrofa [Saito 2010]
- dimer; Sus scrofa [Durham 1984]
- dimer (1 * 28000 SDS-PAGE, gel filtration (HPLC gel permeation)); Rattus sp. [Durham 1984]
- dimer (2 * 45000 gel filtration (HPLC separation)); Sus scrofa [Labow 1983]
- dimer (2 * 63000, gel filtration, SDS-PAGE, crystallographic investigation); Limtongozyma cylindracea [Ghosh 1991]
- dimer (2 * 83000, native and denaturating PAGE); Sus scrofa [Rudd 1987]
- dimer (crystal structure); Limtongozyma cylindracea [Pletnev 2003]
- monomer (1 * 105000, SDS-PAGE); Homo sapiens [Tanaka 1999]
- monomer (1 * 15000-20000, gel filtration); Sus scrofa [Teale 1972]
- monomer (1 * 40000-42000 SDS-PAGE, gel filtration); Oryctolagus cuniculus [Imanaka 1984]
- monomer (1 * 58200, MALDI-TOF mass spectrometry); Trichoderma sp. [Maeda 2008]
- monomer (1 * 60000, SDS-PAGE, gel filtration, also active as aggregates); Rattus sp. [Brown 1980]
- monomer (1 * 64000, gel filtration, SDS-PAGE); Rattus sp. [DiPersio 1992]
- monomer (1 * 6500, SDS-PAGE); Acinetobacter sp. [Du 2010]
- monomer (1 * 65000, SDS-PAGE); Bos taurus [Tanaka 1999]
- monomer (1 * 65000, SDS-PAGE, gel filtration); Rattus sp. [Hyun 1972]
- monomer (1 * 66000, SDS-PAGE); Oryctolagus cuniculus [Jamry 1995]
- monomer (1 * 66000, SDS-PAGE after isoelectric focusing chromatography); Rattus sp. [Wee 1993]
- monomer (1 * 74000, SDS-PAGE); Rattus sp. [DiPersio 1992]
- monomer (1 * 74000, native and denaturating PAGE); Sus scrofa [Rudd 1987]
- monomer (1 * 79000-82000, SDS-PAGE and gel filtration); Sus scrofa [Momsen 1977]
- monomer (1 * 84000, SDS-PAGE); Bos taurus [Cook 1983a, Cook 1983b]
- multimer; Sus scrofa [Durham 1984]
- multimer (aggregation of monomers in presence of bile-salts); Rattus sp. [Hyun 1972]
- multimer (complex of monomers); Sus scrofa [Momsen 1977]
- multimer (high-molecular weight complex with lipids); Sus scrofa [Teale 1972]
- multimer (multimeric monomers of 72000 each, SDS-PAGE, gel filtration (HPLC gel permeation) temperature-labile enzyme); Rattus sp. [Durham 1984]
- oligomer (x * 19700, SDS-PAGE); Streptomyces avermitilis [Xiang 2007]
- oligomer (x * 25700, SDS-PAGE); Streptomyces griseus [Xiang 2007]
- tetramer (4 * 65000, native PAGE, SDS-PAGE, activity also in monomers); Rattus sp. [Tuhackovaá 1980]

Molecular weight:
- 105000 Da (SDS-PAGE); Homo sapiens [Tanaka 1999]
- 106000 Da (x * 106000, SDS-PAGE); Mus musculus, Homo sapiens, Rattus norvegicus [Fresnedo 2001]
- 120000 Da (gel filtration); Streptomyces avermitilis [Xiang 2007]
- 15000-20000 Da (gel filtration); Sus scrofa [Teale 1972]
- 153000 Da (gel filtration); Streptomyces griseus [Xiang 2007]
- 163000 Da (gel filtration); Streptomyces sp. [Xiang 2006]
- 19700 Da (x * 19700, SDS-PAGE); Streptomyces avermitilis [Xiang 2007]
- 23600 Da (x * 23600, SDS-PAGE); Streptomyces sp. [Xiang 2006]
- 25700 Da (x * 25700, SDS-PAGE); Streptomyces griseus [Xiang 2007]
- 28000 Da (gel permeation, temperature-stable enzyme); Rattus sp. [Durham 1984]
- 37000 Da (x * 37000, SDS-PAGE); Burkholderia cepacia [Takeda 2006]
- 40000 Da (gel filtration); Oryctolagus cuniculus [Imanaka 1984]
- 40000 Da (x * 40000, SDS-PAGE); Homo sapiens [Igarashi 2010b]
- 40000 Da (x * 40000, human NCEH1 protein is recognized as duplets with molecular mass of 40000 and 45000 Da, SDS-PAGE); Homo sapiens [Igarashi 2010a]
- 42000 Da (SDS-PAGE); Oryctolagus cuniculus [Imanaka 1984]
- 420000 Da (gel filtration, temperature-labile enzyme); Rattus sp. [Durham 1984]
- 45000 Da (gel filtration (HPLC separation)); Sus scrofa [Labow 1983]
- 45000 Da (x * 45000, human NCEH1 protein is recognized as duplets with molecular mass of 40000 and 45000 Da, SDS-PAGE); Homo sapiens [Igarashi 2010a]
- 45700 Da (x * 45700, calculated from amino acid sequence); Mus musculus [Sekiya 2011]
- 50000 Da (gel filtration); Trichoderma sp. [Maeda 2008]
- 50000 Da (x * 50000, SDS-PAGE); Mus musculus [Sakai 2014]
- 53000 Da (gel filtration); Pseudomonas aeruginosa [Sugihara 2002]
- 54000 Da (SDS-PAGE); Trichoderma sp. [Maeda 2008]
- 56500 Da (x * 56500, SDS-PAGE); Ophiostoma piceae [Calero-Rueda 2002]
- 58000 Da (x * 58000, SDS-PAGE); Pseudomonas aeruginosa [Sugihara 2002]
- 58200 Da (MALDI-TOF mass spectrometry); Trichoderma sp. [Maeda 2008]
- 58200 Da (MALDI-TOF, SDS-PAGE); Ophiostoma piceae [Calero-Rueda 2009]
- 60000 Da (gel filtration, SDS-PAGE); Rattus sp. [Brown 1980]
- 62000 Da (x * 62000, SDS-PAGE); Saccharomyces cerevisiae [Mullner 2005]
- 62450 Da (x * 62450, calculated); Saccharomyces cerevisiae [Koeffel 2005]
- 62980 Da (x * 62980, calculated); Saccharomyces cerevisiae [Koeffel 2005]
- 63000 Da (2 * 63000, gel filtration, SDS-PAGE, crystallographic investigation); Limtongozyma cylindracea [Ghosh 1991]
- 64000 Da (gel filtration, SDS-PAGE, recombinant protein after 5-day incubation period); Rattus sp. [DiPersio 1992]
- 6500 Da (gel filtration); Acinetobacter sp. [Du 2010]
- 65000 Da (SDS-PAGE); Bos taurus, Rattus sp. [Tanaka 1999, Tuhackovaá 1980]
- 65000 Da (SDS-PAGE, gel filtration); Rattus sp. [Hyun 1972]
- 66000 Da (SDS-PAGE); Rattus sp. [Wee 1993]
- 66000 Da (SDS-PAGE for CEase-ISF I and CEase-ISF II); Oryctolagus cuniculus [Jamry 1995]
- 66510 Da (x * 66510, calculated); Saccharomyces cerevisiae [Koeffel 2005]
- 70000 Da (SDS-PAGE); Rattus sp. [Gallo 1981]
- 70000 Da (gel filtration); Saccharomyces cerevisiae [Taketani 1981]
- 71800 Da (x * 71800, SDS-PAGE); Bos taurus [Saito 2010]
- 72000 Da (calculation from sequence of cDNA); Rattus sp. [Hui 1993]
- 72000 Da (gel filtration, temperature-labile enzyme); Rattus sp. [Durham 1984]
- 74000 Da (SDS-PAGE, recombinant protein); Rattus sp. [DiPersio 1992]
- 74000 Da (native and denaturating PAGE, low-molecular weight form); Sus scrofa [Rudd 1987]
- 79000-82000 Da (gel filtration, SDS-PAGE); Sus scrofa [Momsen 1977]
- 80000 Da (x * 80000, SDS-PAGE); Sus scrofa [Saito 2010]
- 83000 Da (native and denaturating PAGE, high-molecular weight form); Sus scrofa [Rudd 1987]
- 84000 Da (SDS-PAGE); Bos taurus [Cook 1983a, Cook 1983b]
- 84000 Da (SDS-PAGE, treatment with radio-labeled diisopropylfluorophosphonate); Bos taurus [Cook 1981]

pH optimum:
- 3.5 (non-parenchymal cells); Rattus sp. [van Berkel 1980]
- 4; Homo sapiens [Sando 1985]
- 4 (for acid cholesterol esterase); Homo sapiens [Negre 1987]
- 4 (for synthesis of cholesteryl esters); Homo sapiens, Rattus sp. [Slotte 1986]
- 4 (parenchymal cells); Rattus sp. [van Berkel 1980]
- 4.3 (for cholesteryl oleate); Oryctolagus cuniculus [Imanaka 1984]
- 4.4; Saccharomyces cerevisiae [Taketani 1981]
- 4.5 (hydrolysis of cholesteryl esters); Homo sapiens, Rattus sp. [Slotte 1986]
- 4.5 (hydrolysis of tri-di- and monoolein); Oryctolagus cuniculus [Imanaka 1984]
- 5 (for 4-methyl-umbelliferyl oleate); Oryctolagus cuniculus [Imanaka 1984]
- 5-6 (in presence of 0.05-0.5 M NaCl, bovine serum albumin or ovalbumin); Homo sapiens [Sando 1985]
- 5.5 (hydrolysis in presence of taurocholate); Sus scrofa [Walters 2001]
- 5.8 (synthesis in presence of taurocholate); Sus scrofa [Walters 2001]
- 6; Homo sapiens, Rattus sp., Streptomyces sp. [Slotte 1986, Xiang 2006]
- 6 (for both isoforms CEase-ISF I and -ISF II, higher pH reduces hydrolytic activity for 60%); Oryctolagus cuniculus [Jamry 1995]
- 6 (for fatty acyl esters with 9 or less carbons); Homo sapiens [Sando 1985]
- 6 (for neutral cholesterol esterase I); Homo sapiens [Negre 1987]
- 6-8 (substrate 4-nitrophenyl butyrate); Ophiostoma piceae [Calero-Rueda 2002]
- 6.2 (for esterification); Rattus sp. [Gallo 1981]
- 6.5-8.5; Sus scrofa [Momsen 1977]
- 6.6; Saccharomyces cerevisiae [Taketani 1981]
- 6.6 (for hydrolysis); Rattus sp. [Gallo 1981]
- 6.8 (measured in liquid crystals of cholesteryl oleate); Bos taurus [Tsujita 1993]
- 7; Fusarium oxysporum, Pseudomonas aeruginosa, Burkholderia cepacia, Trichoderma sp., Acinetobacter sp., Sus scrofa [Okawa 1977, Sugihara 2002, Takeda 2006, Maeda 2008, Du 2010, Brown 2010]
- 7 (assay at); Rattus norvegicus, Bos taurus, Ophiostoma piceae, Sus scrofa, Homo sapiens, Mus musculus [Kraemer 2002, Pietsch 2002, Calero-Rueda 2009, Aggarwal 2016, Dato 2018, Su 2016]
- 7 (free enzyme, coimmobilized enzyme); Bos taurus [Malik 2002]
- 7 (luteal CEase); Rattus sp. [Leaver 1981]
- 7-7.5; Rattus sp. [Tuhackovaá 1980]
- 7.2; Homo sapiens, Mus musculus [Okazaki 2008]
- 7.4 (assay at); Sus scrofa, Limtongozyma cylindracea [Stoddard Hatch 2002]
- 7.5; Homo sapiens [Winkler 1992]
- 7.5 (immobilized enzyme); Bos taurus [Malik 2002]
- 8; Homo sapiens, Rattus sp. [Slotte 1986]
- 8 (for neutral cholesterol esterase II); Homo sapiens [Negre 1987]

pH range:
- 3.6-4.9 (lysomal CEase); Rattus sp. [Leaver 1981]
- 5-7.5; Burkholderia cepacia [Takeda 2006]
- 5.5-9.5; Pseudomonas aeruginosa [Sugihara 2002]
- 6-7.5; Trichoderma sp. [Maeda 2008]
- 6-8; Bos taurus, Acinetobacter sp. [Cook 1983a, Du 2010]
- 6-8 (cholesteryl oleate is most effectively hydrolyzed at pH 7.0, with pH 6.0, 6.5, 7.5 and 8.0 retaining 89%, 80%, 84% and 72% activity, respectively); Sus scrofa [Brown 2010]

Temperature optimum:
- 25 °C (assay at); Sus scrofa, Limtongozyma cylindracea, Bos taurus, Ophiostoma piceae, Homo sapiens [Stoddard Hatch 2002, Pietsch 2002, Calero-Rueda 2009, Li 2010, Su 2016]
- 30 °C (assay at); Homo sapiens, Mus musculus [Dato 2018]
- 32 °C (temperature-labile enzyme); Rattus sp. [Durham 1984]
- 35 °C (coimmobilized enzyme); Bos taurus [Malik 2002]
- 35-40 °C; Trichoderma sp. [Maeda 2008]
- 37 °C (assay at); Ophiostoma piceae, Bos taurus, Rattus norvegicus, Sus scrofa [Calero-Rueda 2002, Malik 2002, Kraemer 2002, Aggarwal 2016]
- 37 °C (temperature-stable enzyme); Rattus sp. [Durham 1984]
- 40 °C; Streptomyces sp. [Xiang 2006]
- 40 °C (optimum, immobilized and free enzyme); Bos taurus [Malik 2002]
- 45 °C; Burkholderia cepacia, Acinetobacter sp. [Takeda 2006, Du 2010]
- 53 °C; Pseudomonas aeruginosa [Sugihara 2002]
- 60 °C; Diutina rugosa [Kontkanen 2004]

Temperature range:
- 25-60 °C; Acinetobacter sp. [Du 2010]
- 30-70 °C (over 80% of maximum activity within this range); Pseudomonas sp. [Kontkanen 2004]

pI:
- 3.2 (isoelectric focusing); Pseudomonas aeruginosa [Sugihara 2002]
- 3.3 (isoelectric focusing); Ophiostoma piceae [Calero-Rueda 2002]
- 4.3 (isoelectric focusing); Trichoderma sp. [Maeda 2008]

pH stability:
- 4-10 (stable for 20 h at 25°C); Fusarium oxysporum [Okawa 1977]
- 4-10 (the enzyme is stable (100% activity) after 1 h at pH 5.5-8.5, the enzyme maintains about 80% activity after 1 h at pH 4.0-5.5 and at pH 8.5-10.0); Acinetobacter sp. [Du 2010]
- 5-7.5; Streptomyces sp. [Xiang 2006]
- 5-8 (the degree of esterification declines with increasing pH. 89%, 83%, 76%, and 43% activity at pH 5.0, 6.0, 7.0, and 8.0, respectively, in 5 h of incubation at 20°C); Trichoderma sp. [Morinaga 2011]
- 5.5-12; Burkholderia cepacia [Takeda 2006]

References:
[Imanaka 1984] Imanaka, T.; Amanuma-Muto, K.; Ohkuma, S.; Takano, T. Characterization of lysosomal acid lipase purified from rabbit liver (1984), J. Biochem., 96, 1089-1101.
[Tanaka 1999] Tanaka, H.; Mierau, I.; Ito, F. Purification and characterization of bovine pancreatic bile salt-activated lipase (1999), J. Biochem., 125, 883-890.
[Jamry 1995] Jamry, W.; Sasser, T.; Vijaya Kumar, B. Purification and identification of two distinct isoforms of rabbit pancreatic cholesterol esterase (1995), Int. J. Biochem. Cell Biol., 27, 415-423.
[Wee 1993] Wee, S.; McLean Grogan, W. Testicular temperature-labile cholesteryl ester hydrolase (1993), J. Biol. Chem., 268, 8158-8163.
[Tsujita 1993] Tsujita,T.; Okuda, H. Hydrolysis of cholesteryl oleate liquid crystals by hormon-sensitive lipase (1993), J. Biochem., 113, 264-269.
[Ghosh 1991] Ghosh, D.; Erman, M.; Duax, W.L. Crystallization and preliminary diffraction analysis of cholesterol esterase from Candida cylindracea (1991), J. Steroid Biochem. Mol. Biol., 38, 663-665.
[DiPersio 1992] DiPersio, L.P.; Kissel, J.A.; Hui, D.Y. Purification of pancreatic cholesterol esterase expressed in recombinant baculovirus-infected Sf9 cells (1992), Protein Expr. Purif., 3, 114-120.
[Winkler 1992] Winkler, K.E.; Harrison, E.H.; Marsh, J.B.; Glick, J.M. Characterization of a bile salt-dependent cholesteryl ester hydrolase activity secreted from HepG2 cells (1992), Biochim. Biophys. Acta, 1126, 151-158.
[Negre 1987] Negre, A.; Salvayre, R.; Rogalle, P.; Dang, Q.Q.; Douste-Blazy, L. Acyl-chain specificity and properties of cholesterol esterases from normal and Wolman lymphoid cell lines (1987), Biochim. Biophys. Acta, 918, 76-82.
[Tuhackovaá 1980] Tuhackovaá, Z.; Kriz, O.; Hradec, J. Purification and some properties of a cholesterol esterase from rat liver (1980), Biochim. Biophys. Acta, 617, 439-445.
[Brown 1980] Brown, W.J.; Sgoutas, D.S. Purification of rat liver lysosomal cholesteryl ester hydrolase (1980), Biochim. Biophys. Acta, 617, 305-317.
[Slotte 1986] Slotte, J.P.; Ekman, S. Synthesis and hydrolysis of cholesteryl esters by isolated rat-liver lysosomes and cell-free extracts of human lung fibroblasts (1986), Biochim. Biophys. Acta, 879, 221-228.
[Sando 1985] Sando, G.N.; Rosenbaum, L.M. Human lysosomal acid lipase/cholesteryl ester hydrolase. Purification and properties of the form secreted by fibroblasts in microcarrier culture (1985), J. Biol. Chem., 260, 15186-15193.
[Labow 1983] Labow, R.S.; Adams, K.A.H.; Lynn, K.R. Porcine cholesterol esterase, a multiform enzyme (1983), Biochim. Biophys. Acta, 749, 32-41.
[Durham 1984] Durham, L.A.; McLean Grogan, W. Characterization of multiple forms of cholesteryl ester hydrolase in the rat testis (1984), J. Biol. Chem., 259, 7433-7438.
[Cook 1983a] Cook, K.G.; Colbran, R.J.; Snee, J.; Yeaman, S.J. Cytosolic cholesterol ester hydrolase from bovine corpus luteum. Its purification, identification, and relationship to hormone-sensitive lipase (1983), Biochim. Biophys. Acta, 752, 46-53.
[Cook 1983b] Cook, K.G.; Colbran, R.J.; Yeaman, S.J. The identity of the cholesteryl ester hydrolase of bovine corpus luteum (1983), Biochem. Soc. Trans., 11, 703.
[Rudd 1987] Rudd, E.A.; Mizuno, N.K.; Brockman, H.L. Isolation of two forms of carboxylester lipase (cholesterol esterase) from porcine pancreas (1987), Biochim. Biophys. Acta, 918, 106-114.
[Leaver 1981] Leaver, H.A.; Boyd, G.S. Evidence for two particulate cholesterol ester hydrolase enzymes in rat corpus luteum (1981), J. Steroid Biochem., 14, 1379-1380.
[Cook 1981] Cook, K.G.; Lee, F.T.; Yeaman, S.J. Hormone-sensitive cholesterol ester hydrolase of bovine adrenal cortex: identification of the enzyme protein (1981), FEBS Lett., 132, 10-14.
[Gallo 1981] Gallo, L.L. Sterol ester hydrolase from rat pancreas (1981), Methods Enzymol., 71, 664-674.
[Taketani 1981] Taketani, S.; Nishino, T.; Katsuki, H. Purification and properties of sterol-ester hydrolase from Saccharomyces cerevisiae (1981), J. Biochem., 89, 1667-1673.
[Momsen 1977] Momsen, W.E.; Brockman, H.L. Purification and characterization of cholesterol esterase from porcine pancreas (1977), Biochim. Biophys. Acta, 486, 103-113.
[Okawa 1977] Okawa, Y.; Yamaguchi, T. Studies on sterol-ester hydrolase from Fusarium oxysporum. I. Partial purification and properties (1977), J. Biochem., 81, 1209-1215.
[Hyun 1972] Hyun, J.; Treadwell, C.R.; Vahouny, G.V. Pancreatic juice cholesterol esterase. Studies on molecular weight and bile salt-induced polymerization (1972), Arch. Biochem. Biophys., 152, 233-242.
[Teale 1972] Teale, J.D.; Davies, T.; Hall, D.A. High and low molecular weight forms of pancreatic cholesterol esterase (1972), Biochem. Biophys. Res. Commun., 47, 234-243.
[van Berkel 1980] van Berkel, T.J.C.; Vaandrager H.; Kruijt, J.K.; Koster, J.F. Characteristics of acid lipase and acid cholesteryl esterase activity in parenchymal and non-parenchymal rat liver cells (1980), Biochim. Biophys. Acta, 617, 446-457.
[Hui 1993] Hui, D.Y.; Hayakawa, K.; Oizum, J. Lipoamidase activity in normal and mutagenized pancreatic cholesterol esterase (bile salt-stimulated lipase) (1993), Biochem. J., 291, 65-69.
[Pletnev 2003] Pletnev, V.; Addlagatta, A.; Wawrzak, Z.; Duax, W. Three-dimensional structure of homodimeric cholesterol esterase-ligand complex at 1.4 A resolution (2003), Acta Crystallogr. Sect. D, 59, 50-56.
[Stoddard Hatch 2002] Stoddard Hatch, M.; Brown, W.M.; Deck, J.A.; Hunsaker, L.A.; Deck, L.M.; Vander Jagt, D.L. Inhibition of yeast lipase (CRL1) and cholesterol esterase (CRL3) by 6-chloro-2-pyrones: comparison with porcine cholesterol esterase (2002), Biochim. Biophys. Acta, 1596, 381-391.
[Calero-Rueda 2002] Calero-Rueda, O.; Plou, F.J.; Ballesteros, A.; Martinez, A.T.; Martinez, M.J. Production, isolation and characterization of a sterol esterase from Ophiostoma piceae (2002), Biochim. Biophys. Acta, 1599, 28-35.
[Sugihara 2002] Sugihara, A.; Shimada, Y.; Nomura, A.; Terai, T.; Imayasu, M.; Nagai, Y.; Nagao, T.; Watanabe, Y.; Tominaga, Y. Purification and characterization of a novel cholesterol esterase from Pseudomonas aeruginosa, with its application to cleaning lipid-stained contact lenses (2002), Biosci. Biotechnol. Biochem., 66, 2347-2355.
[Malik 2002] Malik, V.; Pundir, C.S. Determination of total cholesterol in serum by cholesterol esterase and cholesterol oxidase immobilized and co-immobilized on to arylamine glass (2002), Biotechnol. Appl. Biochem., 35, 191-197.
[Kraemer 2002] Kraemer, F.B.; Shen, W.J.; Natu, V.; Patel, S.; Osuga, J.; Ishibashi, S.; Azhar, S. Adrenal neutral cholesteryl ester hydrolase: identification, subcellular distribution, and sex differences (2002), Endocrinology, 143, 801-806.
[Fresnedo 2001] Fresnedo, O.; De Heredia, M.L.; Martinez, M.J.; Cristobal, S.; Rejas, M.T.; Cuezva, J.M.; Ochoa, B. Immunolocalization of a novel cholesteryl ester hydrolase in the endoplasmic reticulum of murine and human hepatocytes (2001), Hepatology, 33, 662-667.
[Pietsch 2002] Pietsch, M.; Gutschow, M. Alternate substrate inhibition of cholesterol esterase by thieno[2,3-d][1,3]oxazin-4-ones (2002), J. Biol. Chem., 277, 24006-24013.
[Walters 2001] Walters, M.P.; Conway, S.P. Cholesterol esterase activities in commercial pancreatic enzyme preparations and implications for use in pancreatic insufficient cystic fibrosis (2001), J. Clin. Pharm. Ther., 26, 425-431.
[Milad-Kodsi 2005] Milad-Kodsi, E.; Langston, T.B.; Gergis, M.R.; Grogan, W.M. Acidic residues emulate a phosphorylation switch to enhance the activity of rat hepatic neutral cytosolic cholesterol esterase (2005), Biochim. Biophys. Acta, 1734, 62-73.
[Takeda 2006] Takeda, Y.; Aono, R.; Doukyu, N. Purification, characterization, and molecular cloning of organic-solvent-tolerant cholesterol esterase from cyclohexane-tolerant Burkholderia cepacia strain ST-200 (2006), Extremophiles, 10, 269-177.
[Aubert-Jousset 2004] Aubert-Jousset, E.; Sbarra, V.; Lombardo, D. Site-directed mutagenesis of the distal basic cluster of pancreatic bile salt-dependent lipase (2004), J. Biol. Chem., 279, 39697-39704.
[Mullner 2005] Mullner, H.; Deutsch, G.; Leitner, E.; Ingolic, E.; Daum, G. YEH2/YLR020c encodes a novel steryl ester hydrolase of the yeast Saccharomyces cerevisiae (2005), J. Biol. Chem., 280, 13321-13328.
[Xiang 2006] Xiang, H.; Takaya, N.; Hoshino, T. Novel cholesterol esterase secreted by Streptomyces persists during aqueous long-term storage (2006), J. Biosci. Bioeng., 101, 19-25.
[Kontkanen 2004] Kontkanen, H.; Tenkanen, M.; Fagerstrom, R.; Reinikainen, T. Characterisation of steryl esterase activities in commercial lipase preparations (2004), J. Biotechnol., 108, 51-59.
[Koeffel 2005] Koeffel, R.; Tiwari, R.; Falquet, L.; Schneiter, R. The Saccharomyces cerevisiae YLL012/YEH1, YLR020/YEH2, and TGL1 genes encode a novel family of membrane-anchored lipases that are required for steryl ester hydrolysis (2005), Mol. Cell. Biol., 25, 1655-1668.
[Yan 2006] Yan, C.; Lian, X.; Li, Y.; Dai, Y.; White, A.; Qin, Y.; Li, H.; Hume, D.A.; Du, H. Macrophage-specific expression of human lysosomal acid lipase corrects inflammation and pathogenic phenotypes in lal-/- mice (2006), Am. J. Pathol., 169, 916-926.
[Zhao 2007a] Zhao, B.; Song, J.; St Clair, R.W.; Ghosh, S. Stable overexpression of human macrophage cholesteryl ester hydrolase results in enhanced free cholesterol efflux from human THP1 macrophages (2007), Am. J. Physiol. Cell Physiol., 292, C405-C412.
[Xiang 2007] Xiang, H.; Masuo, S.; Hoshino, T.; Takaya, N. Novel family of cholesterol esterases produced by actinomycetes bacteria (2007), Biochim. Biophys. Acta, 1774, 112-120.
[Zhao 2007b] Zhao, B.; Song, J.; Chow, W.N.; St Clair, R.W.; Rudel, L.L.; Ghosh, S. Macrophage-specific transgenic expression of cholesteryl ester hydrolase significantly reduces atherosclerosis and lesion necrosis in Ldlr mice (2007), J. Clin. Invest., 117, 2983-2992.
[Qu 2009] Qu, P.; Du, H.; Wilkes, D.S.; Yan, C. Critical roles of lysosomal acid lipase in T cell development and function (2009), Am. J. Pathol., 174, 944-956.
[Okazaki 2008] Okazaki, H.; Igarashi, M.; Nishi, M.; Sekiya, M.; Tajima, M.; Takase, S.; Takanashi, M.; Ohta, K.; Tamura, Y.; Okazaki, S.; Yahagi, N.; Ohashi, K.; Amemiya-Kudo, M.; Nakagawa, Y.; Nagai, R.; Kadowaki, T.; Osuga, J.; Ishibashi, S. Identification of neutral cholesterol ester hydrolase, a key enzyme removing cholesterol from macrophages (2008), J. Biol. Chem., 283, 33357-33364.
[Maeda 2008] Maeda, A.; Mizuno, T.; Bunya, M.; Sugihara, S.; Nakayama, D.; Tsunasawa, S.; Hirota, Y.; Sugihara, A. Characterization of novel cholesterol esterase from Trichoderma sp. AS59 with high ability to synthesize steryl esters (2008), J. Biosci. Bioeng., 105, 341-349.
[Du 2008] Du, H.; Cameron, T.L.; Garger, S.J.; Pogue, G.P.; Hamm, L.A.; White, E.; Hanley, K.M.; Grabowski, G.A. Wolman disease/cholesteryl ester storage disease: efficacy of plant-produced human lysosomal acid lipase in mice (2008), J. Lipid Res., 49, 1646-1657.
[Calero-Rueda 2009] Calero-Rueda, O.; Barba, V.; Rodriguez, E.; Plou, F.; Martinez, A.T.; Martinez, M.J. Study of a sterol esterase secreted by Ophiostoma piceae: sequence, model and biochemical properties (2009), Biochim. Biophys. Acta, 1794, 1099-1106.
[Li 2010] Li, B.; Zhou, B.; Lu, H.; Ma, L.; Peng, A.Y. Phosphaisocoumarins as a new class of potent inhibitors for pancreatic cholesterol esterase (2010), Eur. J. Med. Chem., 45, 1955-1963.
[Saito 2010] Saito, T.; Hong, P.; Tanabe, R.; Nagai, K.; Kato, K. Enzymatic hydrolysis of structurally diverse phthalic acid esters by porcine and bovine pancreatic cholesterol esterases (2010), Chemosphere, 81, 1544-1548.
[Igarashi 2010a] Igarashi, M.; Osuga, J.; Uozaki, H.; Sekiya, M.; Nagashima, S.; Takahashi, M.; Takase, S.; Takanashi, M.; Li, Y.; Ohta, K.; Kumagai, M.; Nishi, M.; Hosokawa, M.; Fledelius, C.; Jacobsen, P.; Yagyu, H.; Fukayama, M.; Nagai, R.; Kadowaki, T.; Ohashi, K.; Ishibashi, S. The critical role of neutral cholesterol ester hydrolase 1 in cholesterol removal from human macrophages (2010), Circ. Res., 107, 1387-1395.
[Morinaga 2011] Morinaga, N.; Maeda, A.; Mizuno, T.; Bunya, M.; Sugihara, S.; Sugihara, A. Synthesis of fatty acid sterol esters using cholesterol esterase from Trichoderma sp. AS59 (2011), Enzyme Microb. Technol., 48, 498-504.
[Sekiya 2011] Sekiya, M.; Osuga, J.; Igarashi, M.; Okazaki, H.; Ishibashi, S. The role of neutral cholesterol ester hydrolysis in macrophage foam cells (2011), J. Artheroscler. Thromb., 18, 359-364.
[Du 2010] Du, L.; Huo, Y.; Ge, F.; Yu, J.; Li, W.; Cheng, G.; Yong, B.; Zeng, L.; Huang, M. Purification and characterization of novel extracellular cholesterol esterase from Acinetobacter sp. (2010), J. Basic Microbiol., 50 Suppl 1, S30-S36.
[Igarashi 2010b] Igarashi, M.; Osuga, J.; Isshiki, M.; Sekiya, M.; Okazaki, H.; Takase, S.; Takanashi, M.; Ohta, K.; Kumagai, M.; Nishi, M.; Fujita, T.; Nagai, R.; Kadowaki, T.; Ishibashi, S. Targeting of neutral cholesterol ester hydrolase to the endoplasmic reticulum via its N-terminal sequence (2010), J. Lipid Res., 51, 274-285.
[Brown 2010] Brown, A.; Hang, J.; Dussault, P.; Carr, T. Plant sterol and stanol substrate specificity of pancreatic cholesterol esterase (2010), J. Nutr. Biochem., 21, 736-740.
[Sakai 2014] Sakai, K.; Igarashi, M.; Yamamuro, D.; Ohshiro, T.; Nagashima, S.; Takahashi, M.; Enkhtuvshin, B.; Sekiya, M.; Okazak, H.; Osuga, J.I.; Ishibashi, S. Critical role of neutral cholesteryl ester hydrolase 1 in cholesteryl ester hydrolysis in murine macrophages (2014), J. Lipid Res., 55, 2033-2040.
[Aggarwal 2016] Aggarwal, V.; Malik, J.; Prashant, A.; Jaiwal, P.K.; Pundir, C.S. Amperometric determination of serum total cholesterol with nanoparticles of cholesterol esterase and cholesterol oxidase (2016), Anal. Biochem., 500, 6-11 .
[Dato 2018] Dato, F.M.; Sheikh, M.; Uhl, R.Z.; Schueller, A.W.; Steinkrueger, M.; Koch, P.; Neudoerfl, J.M.; Guetschow, M.; Goldfuss, B.; Pietsch, M. omega-Phthalimidoalkyl aryl ureas as potent and selective inhibitors of cholesterol esterase (2018), ChemMedChem, 13, 1833-1847 .
[Su 2016] Su, J.; Wang, H.; Ma, C.; Liu, C.; Gao, C.; Nie, R.; Tanver Rahman, M.R. Hypocholesterolaemic mechanism of bitter melon aqueous extracts via inhibition of pancreatic cholesterol esterase and reduction of cholesterol micellar solubility (2016), Int. J. Food Sci. Nutr., 67, 20-28 .